Pathway figure: Working model of the combined trans- and cis-acting elements that regulate expression of leuO
Paper: Multi-Factor Regulation of the Master Modulator LeuO for the Cyclic-(Phe-Pro) Signaling Pathway in Vibrio vulnificus. Na-Young Park, et al. Sci Rep. 2019;9:20135. PMC6934829, Figure 7
Automatic matches of the figure's words to Homo sapiens gene names (unchecked): CFP, CD5, TRIM13

Caption: Working model of the combined trans- and cis-acting elements that regulate expression of leuO. When the cell receives a signal such as cFP, ToxR-signal transduction ensues. cFP binds to the periplasmic domain of ToxR, leading to a conformational change in the cytoplasmic domain of ToxR such that it binds to the ToxR box upstream of leuO. A curve in the region between the ToxR binding site and the promoter allows ToxR to directly interact with RNA polymerase and recruit it to the poor promoter sequence. High level of expression of LeuO leads to feedback inhibition of its own transcription, possibly through binding to the five sites in the upstream region and displacing ToxR and/or RNA polymerase. Alternatively, full occupation of the LeuO binding sites may interfere with DNA bending such that ToxR can no longer recruit RNA polymerase.
